Pathway figure: Heme biosynthesis
Paper: Conditional Stability of the HemA Protein  (Glutamyl-tRNA Reductase) Regulates Heme Biosynthesis in Salmonella typhimurium. Liying Wang, et al. J Bacteriol. 1999 Feb;181(4):1211-1219. PMC93499, FIG. 1
Text mining of the figure suggests these Homo sapiens genes: MT-CYB, F8

Caption: Heme biosynthesis. The heme biosynthetic pathway consists of 10 reactions by which glutamate is converted to heme; minor branches lead to siroheme and cobalamin. Glutamyl-tRNA reductase (HemA) is considered the first committed enzyme in the heme pathway since the vast majority (>99%) of charged tRNAGlu is used for protein synthesis. Mutants defective in either hemA or hemL require either ALA or both heme and cysteine supplementation for wild-type growth. In contrast to hemA mutants, hemL strains are leaky auxotrophs and can adapt to growth in the absence of supplementation, as described previously ().
